Reaction: UDP-N-acetyl-alpha-D-glucosamine + trans,octa-cis-decaprenyl phosphate = UMP + N-acetyl-alpha-D-glucosaminyl-1-diphospho-trans,octa-cis-decaprenol
Mass and charge balanced.

The same reaction in each source database:
- MetaCyc: UDP-N-acetyl-alpha-D-glucosamine + trans,octacis-decaprenyl phosphate => N-acetyl-alpha-D-glucosaminyl-diphospho-trans,octacis-decaprenol + UMP
- Rhea: trans,octa-cis-decaprenyl phosphate + UDP-N-acetyl-alpha-D-glucosamine = N-acetyl-alpha-D-glucosaminyl-1-diphospho-trans,octa-cis-decaprenol + UMP
- ModelSEED: UDP-N-acetylglucosamine + Decaprenol phosphate = UMP + GlcNAc-PP-C50
- ModelSEED: UDP-N-acetylglucosamine + Decaprenol phosphate = UMP + N-Acetyl-alpha-D-glucosaminyl-diphospho-trans,octacis-decaprenol

Names: RXN-6380.c; UDP-N-acetyl-alpha-D-glucosamine:trans,octacis-decaprenyl-phosphate N-acetylglucosaminephosphotransferase; UDP-N-acetylglucosamine--decaprenyl-phosphate N-acetylglucosaminephosphotransferase
EC numbers: 2.4.1.-; 2.7.8.35 (UDP-N-acetylglucosamine--decaprenyl-phosphate N-acetylglucosaminephosphotransferase)
Source identifiers: MetaCyc RXN-6380, Rhea 34071, ModelSEED rxn24150, ModelSEED rxn40029
MetaNetX MNXR198735
